A human gene variant entry

Variations
* mutations; OmimVar: 603639

Networks
* NOTCH signaling (nt06511)
* Efferocytosis (nt06535)

Diseases
* Hypotrichosis (H00786)
* Neonatal inflammatory skin and bowel disease (H02467)

This variant is ADAM17 mutation.
KEGG variant 6868v1, Homo sapiens
Type: Loss of function
Gene: ADAM17  disintegrin and metalloproteinase domain-containing protein 17 isoform 1 preproprotein

References
* Blaydon DC et al. Inflammatory skin and bowel disease linked to ADAM17 deletion. N Engl J Med 365:1502-8 (2011) doi:10.1056/NEJMoa1100721
* Wang X et al. ADAM17 variant causes hair loss via ubiquitin ligase TRIM47-mediated degradation. JCI Insight 9:177588 (2024) doi:10.1172/jci.insight.177588
